Organism: Homo sapiens
Source: DisGeNet, disease

Members (6):
CRP, IL6, SLC22A3, SLC22A4, SLC22A5, TNF

Category: Myocarditis